Pathway figure: Apoptosis is triggered through two major pathways referred to as the intrinsic and extrinsic pathways
Paper: Necroptosis, pyroptosis and apoptosis: an intricate game of cell death. Damien Bertheloot, et al. Cell Mol Immunol. 2021 Mar 30 ;18(5):1106-1121. PMC8008022, F3
Possible Homo sapiens genes, matched automatically to the figure's text: TLR4, RIPK1, FADD, TRADD, BIK, HTRA2, TLR3, CASP3, BID, PANX1, ADAM7, ADAM10
Possible Mus musculus genes, matched automatically to the figure's text: Tlr4, Ripk1, Fadd, Tradd, Bik, Htra2, Tlr3, Bid, Panx1, Adam7, Adam10, Ps

Caption: Apoptosis is triggered through two major pathways referred to as the intrinsic and extrinsic pathways. The intrinsic pathway is activated by oligomerization of the B-cell lymphoma-2 (BCL-2) family proteins BAK and BAX. BAK/BAX oligomers form pores in the mitochondrial outer membrane, leading to the release of cytochrome c into the cytosol. Activation of BAK/BAX is regulated by proapoptotic (e.g., BAD and BID) or antiapoptotic (e.g., BCL-2) BCL-2 family proteins. Cytochrome c binds to Apaf-1, which recruits procaspase-9, forming the apoptosome. In the apoptosome, caspase-9 is activated by autoproteolytic cleavage, initiating the caspase-processing cascade. The extrinsic pathway is activated by engagement of membrane receptors such as Tumor necrosis factor (TNF) receptor 1 (TNFR1), death receptors, or Toll-Like Receptors (TLRs). These proteins induce the formation of signaling complexes involving TNFR1-associated death domain protein (TRADD) or Fas-associated death domain protein (FADD), receptor-interacting serine/threonine protein kinase 1 (RIPK1) and procaspase-8. Ubiquitylation of RIPK1 by cellular inhibitors of apoptosis (cIAPs) stabilizes the complex and induces the activation of the transcription factor NFκB. FLIP, also present in the DISC, limits caspase-8 activity while promoting cell survival, cell proliferation, and the production of proinflammatory cytokines. Imbalances in this pathway, such as those imposed by cellular stress, allow the activation of caspase-8 and caspase-10, which in turn triggers the caspase activation cascade. Once active, executioner caspases (i.e., caspase-2, -6, -8 and -10) bring about programmed apoptotic death. Apoptotic cells release messengers in the form of nucleosomal structures, shed receptors, anti-inflammatory metabolites or molecules packaged in apoptotic extracellular vesicles (ApoEVs). Phosphatidylserine (PS) molecules exposed on the outer surface of the plasma membrane function as “eat me” signals for phagocytes
